A compound

[Reactions]
* all-trans-Pentaprenyl diphosphate <=> this compound + Diphosphate (R13232, EC 4.2.3.217)

Name of this compound: (-)-Somaliensene B
KEGG compound C22842
Also called: (4S)-1-Methyl-4-[(5E,9E,13E)-6,10,14-trimethylpentadeca-1,5,9,13-tetraen-2-yl]cyclohex-1-en
